Reaction: UDPglucose:trans-4-hydroxycinnamate 4-O-beta-D-glucosyltransferase
KEGG reaction R02951

## Equation
UDP-glucose + 4-Coumarate <=> UDP + 4-O-beta-D-Glucosyl-4-hydroxycinnamate

## Compounds
UDP (C00015, C9H14N2O12P2)
UDP-glucose (C00029, C15H24N2O17P2)
4-Coumarate (C00811, C9H8O3)
4-O-beta-D-Glucosyl-4-hydroxycinnamate (C04415, C15H18O8)

## Substrate-product pairs
UDP / UDP-glucose (RC00005)
4-Coumarate / 4-O-beta-D-Glucosyl-4-hydroxycinnamate (RC00171)

## Enzymes
hydroxycinnamate 4-beta-glucosyltransferase (EC 2.4.1.126)

## Cross-references
RHEA: 21639
